Pathway figure: Sanguinarine protects against indomethacin-induced small intestine injury in rats by regulating the Nrf2/NFKB pathways
Paper: Sanguinarine protects against indomethacin-induced small intestine injury in rats by regulating the Nrf2/NF-κB pathways. Xiu-lian Lin, et al. Front Pharmacol. 2022;13:960140. PMC9593053, F10
Text mining of the figure suggests these Homo sapiens genes: VCP, SINHCAF, IL17A, HMOX1, KEAP1, GABPA, NFE2L2, BEST1, CHUK, IKBKB, IKBKG, IKBKE, TBK1, RELA, SYT1, GORASP1, WNK1, NFKB1, CD40, ARHGEF7, ASCC1, H3P40, TNF, IL18, IL6

Caption: Hypothetic model of SA protection from NSAIDs-indued inflammatory damage of small intestine through regulating the Nrf2/NF-KB pathways. Under the stimulation of NSAIDs and other inflammatory factors, the inflammatory pathway of NF-kB is activated in epithelial cells and intestinal tract. P65 (an active subunit of NF-KB) is phosphorylated and depolymerized from the inflammatory complex composed of p65, p50 and IκB-α. Then phosphorylated p65 (p-p65) enters the nucleus, binds with its target gene under the guidance of CBP, and induces the expression of inflammatory factors TNF-α, IL-6 and IL-1β, which activate the inflammatory response of IEC-6 cells and intestinal mucosa, leading to inflammatory lesions. SA binds to Keap-1, inhibits Keap-1 and increases cellular expression of Nrf2, which competes with p-p65 to bind to CBP in the nucleus, and then reduce the expression of TNF-α, IL-6 and IL-1β. On the other hand, the increased Nrf2/CBP complexes promote the expression of HO-1 (target gene of Nrf2), so as to counteract the effects of inflammatory factors TNF-α, IL-6 and IL-1β.
